CSDE1: innate immunity interactions
Curated in InnateDB. Organism: Homo sapiens.

- CSDE1 interacts with Stat3 (physical association). pull down, epithelial cell, embryonic kidney cell line, PMID 24013128